Proteasomal ubiquitin-dependent pathway in Arabidopsis thaliana (Mouse-ear cress)

Class: Protein degradation

Member: E3 ubiquitin-protein ligase BOI, gene BOI (At4g19700), UniProt O81851, EC 2.3.2.27
  S-ubiquitinyl-[E2 ubiquitin-conjugating enzyme]-L-cysteine + [acceptor protein]-L-lysine = [E2 ubiquitin-conjugating enzyme]-L-cysteine + N(6)-ubiquitinyl-[acceptor protein]-L-lysine. PMID:20921156
  Location: Nucleus
  Function: E3 ubiquitin-protein ligase involved in the regulation of pathogen and abiotic stress responses by facilitating degradation of MYB108/BOI. Attenuates cell death by preventing caspase activation. Has no effect on the stability of the DELLA proteins. Not regulated by MYB108/BOI.
Member: BOI-related E3 ubiquitin-protein ligase 1, gene BRG1 (At5g45100), UniProt Q9FHE4, EC 2.3.2.27
  S-ubiquitinyl-[E2 ubiquitin-conjugating enzyme]-L-cysteine + [acceptor protein]-L-lysine = [E2 ubiquitin-conjugating enzyme]-L-cysteine + N(6)-ubiquitinyl-[acceptor protein]-L-lysine. PMID:20921156
  Function: E3 ubiquitin-protein ligase involved in regulation of abiotic stress responses. Not involved in ubiquitination of MYB108/BOS1. Has no effect on the stability of the DELLA proteins.
Member: Probable BOI-related E3 ubiquitin-protein ligase 2, gene BRG2 (At1g79110), UniProt F4IDI6, EC 2.3.2.27
  S-ubiquitinyl-[E2 ubiquitin-conjugating enzyme]-L-cysteine + [acceptor protein]-L-lysine = [E2 ubiquitin-conjugating enzyme]-L-cysteine + N(6)-ubiquitinyl-[acceptor protein]-L-lysine.
  Function: Probable E3 ubiquitin-protein ligase. Has no effect on the stability of the DELLA proteins.
Member: Probable BOI-related E3 ubiquitin-protein ligase 3, gene BRG3 (At3g12920), UniProt Q9LDD1, EC 2.3.2.27
  S-ubiquitinyl-[E2 ubiquitin-conjugating enzyme]-L-cysteine + [acceptor protein]-L-lysine = [E2 ubiquitin-conjugating enzyme]-L-cysteine + N(6)-ubiquitinyl-[acceptor protein]-L-lysine.
  Function: Probable E3 ubiquitin-protein ligase. Has no effect on the stability of the DELLA proteins.
Member: NPL4-like protein A, gene NPL4A (At2g47970), UniProt O82264
  Location: Plastid, chloroplast outer membrane; Peripheral membrane protein
  Function: May be part of a complex that binds ubiquitinated proteins and that is necessary for the export of misfolded proteins from the ER to the cytoplasm, where they are degraded by the proteasome (By similarity). CDC48 complex component required for plant tolerance to reactive oxygen species (ROS) by modulating ubiquitin-dependent degradation, by the 26S proteasome, of intra-chloroplast proteins (e.g. RbcL and AtpB) in response to oxidative stress (PubMed:35417702).
  Evidence for the pathway: curator inference
Member: NPL4-like protein B, gene NPL4B (At3g63000), UniProt Q9LYC2
  Location: Plastid, chloroplast outer membrane; Peripheral membrane protein
  Function: May be part of a complex that binds ubiquitinated proteins and that is necessary for the export of misfolded proteins from the ER to the cytoplasm, where they are degraded by the proteasome (By similarity). CDC48 complex component required for plant tolerance to reactive oxygen species (ROS) by modulating ubiquitin-dependent degradation, by the 26S proteasome, of intra-chloroplast proteins (e.g. RbcL and AtpB) in response to oxidative stress (PubMed:35417702).
  Evidence for the pathway: curator inference
Member: E3 ubiquitin-protein ligase SGIP1, gene SGIP1 (At3g47020), UniProt Q9SD71, EC 2.3.2.27
  S-ubiquitinyl-[E2 ubiquitin-conjugating enzyme]-L-cysteine + [acceptor protein]-L-lysine = [E2 ubiquitin-conjugating enzyme]-L-cysteine + N(6)-ubiquitinyl-[acceptor protein]-L-lysine. PMID:30778176
  Location: Cytoplasmic granule
  Function: E3 ubiquitin-protein ligase which triggers the ubiquitination and subsequent degradation of SGS3 in response to heat (PubMed:30778176). Involved in the mechanisms necessary for quick response to heat and subsequent heritable transgenerational memory of heat acclimation (global warming) such as early flowering and attenuated immunity; this process includes epigenetic regulation as well as post-transcriptional gene silencing (PTGS) (PubMed:30778176). In response to heat, HSFA2 is activated and promotes the expression of REF6 which in turn derepresses HSFA2, thus establishing an inheritable feedback loop able to trigger SGIP1 and subsequent SGIP1-mediated SGS3 degradation; this prevents the biosynthesis of trans-acting siRNA (tasiRNA) and leads to the release of HTT5, which drives early flowering but attenuates immunity (PubMed:30778176).
  Evidence for the pathway: experimental (PMID:30778176)
Member: Ubiquitin fusion degradation protein 1 B, gene UFD1B (At2g21270), UniProt Q9SJV0
  Location: Nucleus. Cytoplasm, cytosol. Plastid, chloroplast outer membrane; Peripheral membrane protein
  Function: Essential component of the ubiquitin-dependent proteolytic pathway which degrades ubiquitin fusion proteins (By similarity). Functions at a post-ubiquitation step in the ubiquitin fusion degradation (UFD) pathway (By similarity). CDC48 complex component required for plant tolerance to reactive oxygen species (ROS) by modulating ubiquitin-dependent degradation, by the 26S proteasome, of intra-chloroplast proteins (e.g. RbcL and AtpB) in response to oxidative stress (PubMed:35417702).
  Evidence for the pathway: by similarity
Member: Ubiquitin fusion degradation protein 1 C, gene UFD1C (At4g38930), UniProt Q8W570
  Location: Nucleus. Cytoplasm, cytosol. Plastid, chloroplast outer membrane; Peripheral membrane protein
  Function: Essential component of the ubiquitin-dependent proteolytic pathway which degrades ubiquitin fusion proteins (By similarity). Functions at a post-ubiquitation step in the ubiquitin fusion degradation (UFD) pathway (By similarity). CDC48 complex component required for plant tolerance to reactive oxygen species (ROS) by modulating ubiquitin-dependent degradation, by the 26S proteasome, of intra-chloroplast proteins (e.g. RbcL and AtpB) in response to oxidative stress (PubMed:35417702).
  Evidence for the pathway: by similarity
